3,3',5-triiodo-L-thyronine(out) = 3,3',5-triiodo-L-thyronine(in)
Rhea reaction RHEA:71811

Participants:
- 3,3',5-triiodo-L-thyronine [3,3',5-triiodo-L-thyronine zwitterion] (outside): CHEBI:533015; formula C15H12I3NO4, charge 0; SMILES [NH3+][C@@H](Cc1cc(I)c(Oc2ccc(O)c(I)c2)c(I)c1)C(=O)[O-]
- 3,3',5-triiodo-L-thyronine [3,3',5-triiodo-L-thyronine zwitterion] (inside): CHEBI:533015; formula C15H12I3NO4, charge 0; SMILES [NH3+][C@@H](Cc1cc(I)c(Oc2ccc(O)c(I)c2)c(I)c1)C(=O)[O-]
Reaction SMILES (left to right): [NH3+][C@@H](CC1=CC(I)=C(OC2=CC(I)=C(O)C=C2)C(I)=C1)C(=O)[O-]>>[NH3+][C@@H](CC1=CC(I)=C(OC2=CC(I)=C(O)C=C2)C(I)=C1)C(=O)[O-]
Status: approved, transport across a membrane, chemically balanced.
Cross-references: Reactome R-HSA-879575.5; Reactome R-HSA-9631987.3

Enzymes curated in Swiss-Prot (26 proteins, 7 organisms):
- Danio rerio (Zebrafish) (Brachydanio rerio): slc16a10, Monocarboxylate transporter 10 (A1L1W9; physiological direction left-to-right and right-to-left; by similarity); slc16a2, Monocarboxylate transporter 8 (G8XYX6; experimental; PMID:21952246, PMID:31436139)
- Homo sapiens (Human): SLC16A2, Monocarboxylate transporter 8 (P36021; experimental; PMID:16887882, PMID:18337592, PMID:20628049, PMID:23550058, PMID:23610131, PMID:26426690, PMID:27805744, PMID:31436139, PMID:38661522, PMID:40140416, PMID:40680733); SLCO4C1, Solute carrier organic anion transporter family member 4C1 (Q6ZQN7; experimental; PMID:14993604); SLC16A10, Monocarboxylate transporter 10 (Q8TF71; physiological direction left-to-right and right-to-left; experimental; PMID:18337592); SLCO4A1, Solute carrier organic anion transporter family member 4A1 (Q96BD0; physiological direction left-to-right; experimental; PMID:11316767); SLCO1C1, Solute carrier organic anion transporter family member 1C1 (Q9NYB5; by similarity); SLC7A8, Large neutral amino acids transporter small subunit 2 (Q9UHI5; experimental; PMID:26305885); SLC17A4, Probable small intestine urate exporter (Q9Y2C5; experimental; PMID:30367059, PMID:34937426)
- Mus musculus (Mouse): Slc16a2, Monocarboxylate transporter 8 (O70324; experimental; PMID:31436139); Slc16a10, Monocarboxylate transporter 10 (Q3U9N9; physiological direction left-to-right and right-to-left; by similarity); Slc17a4, Probable small intestine urate exporter (Q5NCM1; by similarity); Slco4c1, Solute carrier organic anion transporter family member 4C1 (Q8BGD4; by similarity); Slco4a1, Solute carrier organic anion transporter family member 4A1 (Q8K078; physiological direction left-to-right; by similarity); Slco1c1, Solute carrier organic anion transporter family member 1C1 (Q9ERB5; experimental; PMID:15166123); Slc7a8, Large neutral amino acids transporter small subunit 2 (Q9QXW9; experimental; PMID:28108384)
- Rattus norvegicus (Rat): Slco4c1, Solute carrier organic anion transporter family member 4C1 (Q71MB6; experimental; PMID:14993604); SLC16A2, Monocarboxylate transporter 8 (Q8K1P8; experimental; PMID:12871948); Slc16a10, Monocarboxylate transporter 10 (Q91Y77; physiological direction left-to-right and right-to-left; by similarity); Slco4a1, Solute carrier organic anion transporter family member 4A1 (Q99N01; physiological direction left-to-right; experimental; PMID:11316767); Slco1c1, Solute carrier organic anion transporter family member 1C1 (Q9EPZ7; experimental; PMID:12923172); Slc7a8, Large neutral amino acids transporter small subunit 2 (Q9WVR6; by similarity)
- Macaca fascicularis (Crab-eating macaque) (Cynomolgus monkey): SLCO1C1, Solute carrier organic anion transporter family member 1C1 (Q9GMU6; by similarity)
- Oryctolagus cuniculus (Rabbit): SLC7A8, Large neutral amino acids transporter small subunit 2 (Q9N1Q4; physiological direction left-to-right; by similarity)
- Pongo abelii (Sumatran orangutan) (Pongo pygmaeus abelii): SLC7A8, Large neutral amino acids transporter small subunit 2 (Q5RAE3; by similarity); SLCO4C1, Solute carrier organic anion transporter family member 4C1 (Q5RFF0; by similarity)

Literature: PMID:20628049, PMID:12871948, PMID:11159893, PMID:9712861, PMID:18337592, PMID:29735582, PMID:20358049, PMID:31436139
